Regulon: Glycine regulon
Species: Pseudomonas stutzeri A1501
Database: RegPrecise 3
Biological process: Glycine metabolism
Effector: Glycine
Regulator family: RF00504
Regulog: Glycine - Pseudomonadaceae
Regulator type: RNA regulatory element
Size: 1 genes in 1 operons
Method: comparative genomics reconstruction; positions are relative to the first gene's start codon

Regulated operons:
Operon dadA
  Element: CGATGTGCTAGCGGG... at -248 (score 61.8); CCGCTGAAACTCTGA... at -162 (score 46.7)
  dadA (PST_4110): D-amino acid dehydrogenase small subunit (EC 1.4.99.1)
